circ_0061265 competitively binds to microRNA-885-3p to promote the development of gastric cancer by upregulating AURKA expression
circ_0061265 competitively binds to microRNA-885-3p to promote the development of gastric cancer by upregulating AURKA expression. Qian Fei, et al. Cancer Cell Int. 2022;22:277. PMC9446739, F11

The molecular mechanism plot for the role of circ 0061265-miR-885-3p-AUKRA ceRNA network in the occurrence and development of GC. miR-885-3p is significantly downregulated while circ_0061265 and AUKRA were upregulated in GC. circ_0061265 can promote the occurrence and development of GC by competitively binding to miR-885-3p to regulate the expression of AUKRA. The circ_0061265-miR-885-3p-AUKRA ceRNA network may be a key pathway involved in the occurrence and development of GC
